# Diethylphosphoric acid
KEGG compound C06608
Also called: O,O-Diethylphosphoric acid

## Properties
* Formula: C4H11O4P
* Exact mass: 154.0395
* Mol weight: 154.10

## Reactions
* Diethylthiophosphoric acid + H2O <=> Diethylphosphoric acid + Hydrogen sulfide (R05486)
* Paraoxon + H2O <=> Diethylphosphoric acid + 4-Nitrophenol (R05548, EC 3.1.8.1)

## Pathways
* Aminobenzoate degradation (map00627)

## Cross-references
* CAS: 598-02-7
* PubChem: 8834
* ChEBI: 27708
* PDB-CCD: DPF[PDBj]
* J-GLOBAL: J1.649G
